rot-2'-enonate biosynthesis

Organisms with evidence: Astragalus mongholicus, Medicago truncatula
Source: MetaCyc

Reaction steps:
1. formononetin + oxygen + a reduced [NADPH-hemoprotein reductase] => calycosin + H2O + an oxidized [NADPH-hemoprotein reductase] (EC 1.14.14.88; RXN-3762)
   enzyme: isoflavone 3'-hydroxylase, gene not recorded; inhibited by juglone, BAS 110, tetcyclacis
   enzyme: formononetin 3'-hydroxylase [Astragalus mongholicus], encoded by I3'H (Q2ENF7)
   enzyme: formononetin,NADPH:oxygen oxidoreductase (2-hydroxylating), gene not recorded (protein isoflavone 3'-hydroxylase)
   enzyme: formononetin,NADPH:oxygen oxidoreductase (2-hydroxylating) [Medicago truncatula], encoded by CYP81E9; located in perinuclear space, endoplasmic reticulum
2. S-adenosyl-L-methionine + calycosin => S-adenosyl-L-homocysteine + 7-hydroxy-4'5'-dimethoxyisoflavone + H+ (EC 2.1.1.-; RXN-9052)
   no enzyme is linked to this step in the database
3. 7-hydroxy-4'5'-dimethoxyisoflavone => 2',7-dihydroxy-4',5'-dimethoxyisoflavone (RXN-9053)
   no enzyme is linked to this step in the database
4. S-adenosyl-L-methionine + calycosin => 2',7-dihydroxy-4',5'-dimethoxyisoflavone + S-adenosyl-L-homocysteine (RXN-9054)
   no enzyme is linked to this step in the database
   follows step 1
5. S-adenosyl-L-methionine + 2',7-dihydroxy-4',5'-dimethoxyisoflavone => H+ + 7-hydroxy-2',4',5'-trimethoxyisoflavone + S-adenosyl-L-homocysteine (RXN-9056)
   no enzyme is linked to this step in the database
   follows step 3
6. 7-hydroxy-2',4',5'-trimethoxyisoflavone => 9-demethylmunduserone (RXN-9057)
   no enzyme is linked to this step in the database
7. 9-demethylmunduserone => rot-2'-enonate (RXN-9058)
   no enzyme is linked to this step in the database

Genes (2): I3'H, CYP81E9

Identifier: PWY-6427
Synonyms: rot-2'-enonic acid biosynthesis
Pathway class: Rotenoid Biosynthesis
Linked pathways: rot-2'-enonate -> rotenoid biosynthesis II -> rotenoid biosynthesis I; formononetin -> formononetin biosynthesis
Expected taxonomic range: Nyctaginaceae; Iridaceae; Fabaceae
Expected taxonomic range: Nyctaginaceae; Iridaceae; Fabaceae
